N-Formyl-L-kynurenine (cpd27595) in ModelSEED biochemistry

formula C11H12N2O4, charge 0, mass 238.0; SMILES [NH3+][C@@H](CC(=O)c1ccccc1NC=O)C(=O)[O-]; InChIKey BYHJHXPTQMMKCA-QMMMGPOBSA-N

Synonyms: N-formylkynurenine

MetaCyc N-FORMYLKYNURENINE; BiGG Lfmkynr

Formed in:
- O2 + L-Tryptophan => N-Formyl-L-kynurenine (rxn25059, EC 1.13.11.11, 1.13.11.52)
Consumed in:
- H2O + N-Formyl-L-kynurenine <=> Formate + H+ + Kynurenine (rxn19202, EC 3.5.1.9)
- H2O + N-Formyl-L-kynurenine => Formate + H+ + L-Kynurenine (rxn41825, EC 3.5.1.9)